Curated chemical-gene interactions, Comparative Toxicogenomics Database
Organism: Mus musculus

Interactions in context:
- [the compound results in increased abundance of Barium] inhibits the reaction [Hydrocortisone results in increased expression of TSC22D3 mRNA] (PMID 29957541)

Effects on cell and tissue processes:
- the compound inhibits the reaction [[CNR1 protein results in increased susceptibility to (3R)-((2,3-dihydro-5-methyl-3-((4-morpholinyl)methyl)pyrrolo-(1,2,3-de)-1,4-benzoxazin-6-yl)(1-naphthalenyl))methanone] which results in increased G-protein activated inward rectifier potassium channel activity], in Pituitary Gland, Cell Line, Tumor (PMID 29730318)
- the compound inhibits the reaction [Nicotine results in increased transepithelial transport], in Trachea, Epithelium (PMID 21852683)
- the compound inhibits the reaction [[Nicotine results in increased transepithelial transport] which results in increased transport of Chlorides], in Trachea, Epithelium (PMID 21852683)
- the compound inhibits the reaction [[Nicotine results in increased transepithelial transport] which results in increased transport of Potassium], in Trachea, Epithelium (PMID 21852683)

Compound: barium chloride (MeSH C024986)
